BioModels BIOMD0000000994: Strasen2018 - TGFb SMAD Signalling - Restimulation with 5pM TGFb at 3hr

Organism: Homo sapiens
Publication: PMID 29371237
Annotated as: GO:0038105, GO:0007179

Restimulation with 5pM TGFβ at 3hr - Figure 4E

Compartments: cyt (size 2) NCIT:C13226; nuc (size 1) NCIT:C13197

Species
- TGFb_TGFR1_surface: symbol TGFb_R1_surface; in cyt; initial 16.1097; GO:0070021; NCIT:C13376; UniProt P01137 TGFB1; UniProt P36897 TGFBR1
- TGFb_TGFR2_surface: symbol TGFb_R2_surface; in cyt; initial 6.94112; GO:0070021; NCIT:C13376; UniProt P01137 TGFB1; UniProt P37173 TGFBR2
- TGFb_TGFR1_endo: symbol TGFb_R1_endo; in cyt; initial 18.7631; GO:0016197; GO:0070021; UniProt P01137 TGFB1; UniProt P36897 TGFBR1
- TGFb_TGFR2_endo: symbol TGFb_R2_endo; in cyt; initial 28.0581; GO:0016197; GO:0070021; UniProt P01137 TGFB1; UniProt P37173 TGFBR2
- TGFb: in cyt; initial 0; UniProt P01137 TGFB1
- TGFb_In: in cyt; initial 0; GO:0016197; UniProt P01137 TGFB1
- Active_TGFR2: symbol Active_R2; in cyt; initial 0; NCIT:C45329; UniProt P37173 TGFBR2
- Active_TGFb-TGFR1-TGFR2: symbol Active_Rec; in cyt; initial 0; NCIT:C45329; UniProt P01137 TGFB1; UniProt P36897 TGFBR1; UniProt P37173 TGFBR2
- Active_TGFb-TGFR1-TGFR2_endo: symbol Active_Rec_endo; in cyt; initial 0; GO:0016197; NCIT:C45329; UniProt P01137 TGFB1; UniProt P36897 TGFBR1; UniProt P37173 TGFBR2
- Inactive_TGFb-TGFR1-TGFR2: symbol Inactive_Rec; in cyt; initial 0; NCIT:C154407; UniProt P01137 TGFB1; UniProt P36897 TGFBR1; UniProt P37173 TGFBR2
- pSMAD2_c: symbol pS2_c; in cyt; initial 0; NCIT:C13226; PR:000037070; UniProt Q15796 SMAD2
- SMAD2_c: symbol S2_c; in cyt; initial 638.643; NCIT:C13226; UniProt Q15796 SMAD2
- SMAD4_c: symbol S4_c; in cyt; initial 460.476; NCIT:C13226; UniProt Q13485 SMAD4
- pSMAD2_pSMAD2_SMAD4_c: symbol pS2_pS2_S4_c; in cyt; initial 0; NCIT:C13226; PR:000037070; UniProt Q13485 SMAD4; UniProt Q15796 SMAD2
- pSMAD2_trimer_c: symbol pS2_pS2_pS2_c; in cyt; initial 0; GO:0070206; NCIT:C13226; PR:000037070; UniProt Q15796 SMAD2
- SMAD7_mRNA: symbol Smad7mRNA; in cyt; initial 0.0564201; UniProt O15105 SMAD7
- SMAD7: symbol S7; in cyt; initial 12.0434; UniProt O15105 SMAD7
- SMAD7_mRNA1: symbol Smad7mRNA1; in nuc; initial 0.367083; UniProt O15105 SMAD7
- pSMAD2_n: symbol pS2_n; in nuc; initial 0; NCIT:C13197; PR:000037070; UniProt Q15796 SMAD2
- pSMAD2_pSMAD2_SMAD4_n: symbol pS2_pS2_S4_n; in nuc; initial 0; NCIT:C13197; PR:000037070; UniProt Q13485 SMAD4; UniProt Q15796 SMAD2
- pSMAD2_trimer_n: symbol pS2_pS2_pS2_n; in nuc; initial 0; NCIT:C13197; PR:000037070; UniProt Q15796 SMAD2
- SMAD2_n: symbol S2_n; in nuc; initial 237.399; NCIT:C13197; UniProt Q15796 SMAD2
- SMAD4_n: symbol S4_n; in nuc; initial 169.417; NCIT:C13197; UniProt Q13485 SMAD4

Reactions
1. reaction1: TGFb => (nothing)
   modifier: TGFb_TGFR2_surface (raises the rate)
   rate = cyt * Function_for_reaction1(TGFb, TGFb_R2_surface, k_medium, kf_R2_activation)
   NCIT:C20139
2. reaction2: TGFb_TGFR2_surface => (nothing)
   modifier: TGFb (raises the rate)
   rate = cyt * Function_for_reaction2(TGFb, TGFb_R2_surface, kf_R2_activation)
   GO:0001881
3. reaction3: (nothing) => Active_TGFR2
   modifiers: TGFb (raises the rate), TGFb_TGFR2_surface (raises the rate)
   rate = cyt * Function_for_reaction3(TGFb, TGFb_R2_surface, kf_R2_activation)
   NCIT:C40702
4. reaction4: Active_TGFR2 => (nothing)
   rate = cyt * Function_for_reaction4(Active_R2, index_kb_R2, kf_R2_activation)
   GO:0032801
5. reaction5: (nothing) => TGFb_TGFR2_surface
   modifier: Active_TGFR2 (raises the rate)
   rate = cyt * Function_for_reaction5(Active_R2, index_kb_R2, kf_R2_activation)
   GO:0034394
6. reaction6: (nothing) => TGFb
   modifier: Active_TGFR2 (raises the rate)
   rate = cyt * Function_for_reaction6(Active_R2, index_kb_R2, k_medium, kf_R2_activation)
7. reaction7: TGFb_TGFR1_surface + Active_TGFR2 => Active_TGFb-TGFR1-TGFR2
   rate = cyt * kf_R1_activation * TGFb_R1_surface * Active_R2
8. reaction8: Active_TGFb-TGFR1-TGFR2 => TGFb_TGFR1_surface + Active_TGFR2
   rate = cyt * Function_for_reaction8(Active_Rec, index_kb_R1, kf_R1_activation)
9. reaction9: Active_TGFb-TGFR1-TGFR2_endo => TGFb_TGFR1_endo + TGFb_In
   rate = cyt * kdeg_R2 * Active_Rec_endo
   GO:0001881
10. reaction10: Active_TGFb-TGFR1-TGFR2_endo => TGFb_TGFR2_endo + TGFb_In
   rate = cyt * kdeg_R1 * Active_Rec_endo
   GO:0001881
11. reaction11: Active_TGFb-TGFR1-TGFR2_endo => TGFb_TGFR1_endo + TGFb_TGFR2_endo
   rate = cyt * kin_deg_Ligand * Active_Rec_endo
   GO:0001881
12. reaction12: TGFb_TGFR1_endo => (nothing)
   rate = cyt * kdeg_R1 * TGFb_R1_endo
13. reaction13: TGFb_TGFR2_endo => (nothing)
   rate = cyt * kdeg_R2 * TGFb_R2_endo
14. reaction14: Active_TGFb-TGFR1-TGFR2 + SMAD7 => Inactive_TGFb-TGFR1-TGFR2
   rate = cyt * kf_Seq_S7_Rec * Active_Rec * S7
15. reaction15: Inactive_TGFb-TGFR1-TGFR2 => Active_TGFb-TGFR1-TGFR2 + SMAD7
   rate = cyt * Function_for_reaction15(Inactive_Rec, index_seq_kb, kf_Seq_S7_Rec)
   GO:0001881
16. reaction16: Inactive_TGFb-TGFR1-TGFR2 => TGFb_TGFR1_surface + TGFb_TGFR2_surface + SMAD7
   rate = cyt * Function_for_reaction16(Inactive_Rec, index_induced_ligand_deg, kin_deg_Ligand)
   GO:0001881
17. reaction17: Inactive_TGFb-TGFR1-TGFR2 => TGFb_TGFR1_surface + TGFb_In + SMAD7
   rate = cyt * Function_for_reaction17(Inactive_Rec, index_induced_R2_deg, kdeg_R2)
   GO:0001881
18. reaction18: TGFb_TGFR1_surface => TGFb_TGFR1_endo
   rate = cyt * k_in_1 * TGFb_R1_surface
   GO:0048227
19. reaction19: TGFb_TGFR2_surface => TGFb_TGFR2_endo
   rate = cyt * k_in_2 * TGFb_R2_surface
   GO:0048227
20. reaction20: TGFb_TGFR1_endo => TGFb_TGFR1_surface
   rate = cyt * Function_for_reaction20_3(TGFb_R1_endo, index_k_out_1_relative_speed, k_in_1)
   GO:1990126
21. reaction21: TGFb_TGFR2_endo => TGFb_TGFR2_surface
   rate = cyt * Function_for_reaction21_3(TGFb_R2_endo, index_k_out_2_relative_speed, k_in_2)
   GO:1990126
22. reaction22: Active_TGFb-TGFR1-TGFR2 => Active_TGFb-TGFR1-TGFR2_endo
   rate = cyt * Function_for_reaction22_3(Active_Rec, index_active_Rec_internalize, k_in_1)
   GO:0048227
23. reaction23: Active_TGFb-TGFR1-TGFR2_endo => TGFb_TGFR1_endo + TGFb_TGFR2_endo + TGFb_In
   rate = cyt * k_disso_Active_Rec * Active_Rec_endo
   GO:0001881
24. reaction24: TGFb_In => (nothing)
   rate = cyt * kin_deg_Ligand * TGFb_In
25. reaction25: SMAD2_c => pSMAD2_c
   modifier: Active_TGFb-TGFR1-TGFR2_endo (raises the rate)
   rate = cyt * Function_for_reaction25__1(Active_Rec_endo, S2_c, k_phosphorylation)
26. reaction26: 2 pSMAD2_c + SMAD4_c => pSMAD2_pSMAD2_SMAD4_c
   rate = cyt * kf_trimmer * pS2_c^2 * S4_c
   GO:0070208
27. reaction27: pSMAD2_pSMAD2_SMAD4_c => 2 pSMAD2_c + SMAD4_c
   rate = cyt * kb_trimmer * pS2_pS2_S4_c
28. reaction28: 2 pSMAD2_n + SMAD4_n => pSMAD2_pSMAD2_SMAD4_n
   rate = nuc * kf_trimmer * pS2_n^2 * S4_n
   GO:0070208
29. reaction29: pSMAD2_pSMAD2_SMAD4_n => 2 pSMAD2_n + SMAD4_n
   rate = nuc * kb_trimmer * pS2_pS2_S4_n
30. reaction30: 3 pSMAD2_c => pSMAD2_trimer_c
   rate = cyt * Function_for_reaction30(index_kf_homotrimer, kf_trimmer, pS2_c)
   GO:0070207
31. reaction31: 3 pSMAD2_n => pSMAD2_trimer_n
   rate = nuc * Function_for_reaction31_1(index_kf_homotrimer, kf_trimmer, pS2_n)
   GO:0070207
32. reaction32: pSMAD2_trimer_n => 3 pSMAD2_n
   rate = nuc * Function_for_reaction32_2(index_kb_homotrimer, kb_trimmer, pS2_pS2_pS2_n)
33. reaction33: pSMAD2_trimer_c => 3 pSMAD2_c
   rate = cyt * Function_for_reaction33_3(index_kb_homotrimer, kb_trimmer, pS2_pS2_pS2_c)
34. reaction34: SMAD2_c => SMAD2_n
   rate = Function_for_reaction34_3(S2_c, S2_import_to_nuc, cyt)
   GO:0006606
35. reaction35: SMAD2_n => SMAD2_c
   rate = Function_for_reaction35_4(S2_export_from_nuc, S2_n, nuc)
   GO:0006611
36. reaction36: SMAD4_c => SMAD4_n
   rate = Function_for_reaction36_4(S4_c, S4_import_to_nuc, cyt)
   GO:0006606
37. reaction37: SMAD4_n => SMAD4_c
   rate = Function_for_reaction37_4(S4_export_from_nuc, S4_n, nuc)
   GO:0006611
38. reaction38: pSMAD2_c => pSMAD2_n
   rate = Function_for_reaction38_4(S2_import_to_nuc, cyt, pS2_c)
   GO:0006606
39. reaction39: pSMAD2_n => pSMAD2_c
   rate = Function_for_reaction39_4(S2_export_from_nuc, nuc, pS2_n)
   GO:0006611
40. reaction40: pSMAD2_pSMAD2_SMAD4_c => pSMAD2_pSMAD2_SMAD4_n
   rate = Function_for_reaction40_4(Trimer_import_to_nuc, cyt, pS2_pS2_S4_c)
   GO:0006606
41. reaction41: pSMAD2_trimer_c => pSMAD2_trimer_n
   rate = Function_for_reaction41_1(Trimer_import_to_nuc, cyt, pS2_pS2_pS2_c)
   GO:0006606
42. reaction42: pSMAD2_n => SMAD2_n
   rate = nuc * k_Dephos * pS2_n
43. reaction43: pSMAD2_pSMAD2_SMAD4_n => pSMAD2_n + SMAD2_n + SMAD4_n
   rate = nuc * Function_for_reaction43(index_trimer_dephos, k_Dephos, pS2_pS2_S4_n)
44. reaction44: (nothing) => SMAD2_c
   rate = cyt * Function_for_reaction44_3(S2_export_from_nuc, S2_import_to_nuc, S2_total, kdeg_S2)
45. reaction45: (nothing) => SMAD4_c
   rate = cyt * Function_for_reaction45_4(S4_export_from_nuc, S4_import_to_nuc, S4_total, kdeg_S4)
46. reaction46: (nothing) => TGFb_TGFR1_surface
   rate = cyt * Function_for_reaction46_4(R1_total, index_k_out_1_relative_speed, k_in_1, kdeg_R1)
47. reaction47: (nothing) => TGFb_TGFR2_surface
   rate = cyt * Function_for_reaction47_4(R2_total, index_k_out_2_relative_speed, k_in_2, kdeg_R2)
48. reaction50: (nothing) => SMAD7_mRNA1
   modifier: pSMAD2_pSMAD2_SMAD4_n (raises the rate)
   rate = nuc * Function_for_reaction50__2(K_mran, hill_fact1, k_induced_S7_production, mRNA_prod, pS2_pS2_S4_n)
   GO:0009299
49. reaction51: SMAD7_mRNA1 => SMAD7_mRNA
   rate = Function_for_reaction51_1(Smad7mRNA1, export_cytoplasm, nuc)
   GO:0006397
50. reaction52: (nothing) => SMAD7
   modifier: SMAD7_mRNA (raises the rate)
   rate = cyt * Function_for_reaction52_2(Smad7mRNA, k_S7_protein)
   GO:0009299
51. reaction53: SMAD2_c => (nothing)
   rate = cyt * kdeg_S2 * S2_c
52. reaction54: SMAD2_n => (nothing)
   rate = nuc * kdeg_S2 * S2_n
53. reaction55: pSMAD2_n => (nothing)
   rate = nuc * kdeg_S2 * pS2_n
54. reaction56: pSMAD2_c => (nothing)
   rate = cyt * kdeg_S2 * pS2_c
55. reaction57: SMAD4_c => (nothing)
   rate = cyt * kdeg_S4 * S4_c
56. reaction58: SMAD4_n => (nothing)
   rate = nuc * kdeg_S4 * S4_n
57. reaction59: pSMAD2_pSMAD2_SMAD4_c => pSMAD2_c + SMAD4_c
   rate = cyt * kdeg_S2 * pS2_pS2_S4_c
58. reaction60: pSMAD2_pSMAD2_SMAD4_c => 2 pSMAD2_c
   rate = cyt * kdeg_S4 * pS2_pS2_S4_c
59. reaction61: pSMAD2_trimer_c => 2 pSMAD2_c
   rate = cyt * kdeg_S2 * pS2_pS2_pS2_c
60. reaction62: pSMAD2_pSMAD2_SMAD4_n => pSMAD2_n + SMAD4_n
   rate = nuc * kdeg_S2 * pS2_pS2_S4_n
61. reaction63: pSMAD2_pSMAD2_SMAD4_n => 2 pSMAD2_n
   rate = nuc * kdeg_S4 * pS2_pS2_S4_n
62. reaction64: pSMAD2_trimer_n => 2 pSMAD2_n
   rate = nuc * kdeg_S2 * pS2_pS2_pS2_n
63. reaction65: SMAD7_mRNA1 => (nothing)
   rate = nuc * kmRNA1deg_S7 * Smad7mRNA1
64. reaction66: SMAD7_mRNA => (nothing)
   rate = cyt * kmRNAdeg_S7 * Smad7mRNA
65. reaction67: SMAD7 => (nothing)
   rate = cyt * kdeg_S7 * S7
66. reaction68: TGFb => (nothing)
   rate = cyt * WASH_LIGAND * TGFb

Rules and equations
- TGFb_Ligand_DOSE = 5
- NUC_CYT_SMAD2 = offset_restimulation_2_5pM + scale_restimulation_2_5pM * (2 * pS2_pS2_S4_n + S2_n + pS2_n + 3 * pS2_pS2_pS2_n) / (2 * pS2_pS2_S4_c + S2_c + pS2_c + 3 * pS2_pS2_pS2_c)

Functions
- Function_for_reaction15(Inactive_Rec, index_seq_kb, kf_Seq_S7_Rec) = Inactive_Rec * index_seq_kb * kf_Seq_S7_Rec
- Function_for_reaction38_4(S2_import_to_nuc, cyt, pS2_c) = cyt * S2_import_to_nuc * pS2_c
- Function_for_reaction40_4(Trimer_import_to_nuc, cyt, pS2_pS2_S4_c) = cyt * Trimer_import_to_nuc * pS2_pS2_S4_c
- Function_for_reaction8(Active_Rec, index_kb_R1, kf_R1_activation) = Active_Rec * index_kb_R1 * kf_R1_activation
- Function_for_reaction30(index_kf_homotrimer, kf_trimmer, pS2_c) = index_kf_homotrimer * kf_trimmer * pS2_c^3
- Function_for_reaction20_3(TGFb_R1_endo, index_k_out_1_relative_speed, k_in_1) = TGFb_R1_endo * index_k_out_1_relative_speed * k_in_1
- Function_for_reaction43(index_trimer_dephos, k_Dephos, pS2_pS2_S4_n) = index_trimer_dephos * k_Dephos * pS2_pS2_S4_n
- Function_for_reaction16(Inactive_Rec, index_induced_ligand_deg, kin_deg_Ligand) = Inactive_Rec * index_induced_ligand_deg * kin_deg_Ligand
- Function_for_reaction51_1(Smad7mRNA1, export_cytoplasm, nuc) = nuc * Smad7mRNA1 * export_cytoplasm
- Function_for_reaction35_4(S2_export_from_nuc, S2_n, nuc) = nuc * S2_n * S2_export_from_nuc
- Function_for_reaction5(Active_R2, index_kb_R2, kf_R2_activation) = Active_R2 * index_kb_R2 * kf_R2_activation
- Function_for_reaction3(TGFb, TGFb_R2_surface, kf_R2_activation) = TGFb * TGFb_R2_surface * kf_R2_activation
- Function_for_reaction33_3(index_kb_homotrimer, kb_trimmer, pS2_pS2_pS2_c) = index_kb_homotrimer * kb_trimmer * pS2_pS2_pS2_c
- Function_for_reaction21_3(TGFb_R2_endo, index_k_out_2_relative_speed, k_in_2) = TGFb_R2_endo * index_k_out_2_relative_speed * k_in_2
- Function_for_reaction34_3(S2_c, S2_import_to_nuc, cyt) = cyt * S2_c * S2_import_to_nuc
- Function_for_reaction47_4(R2_total, index_k_out_2_relative_speed, k_in_2, kdeg_R2) = R2_total * k_in_2 * kdeg_R2^2 / (k_in_2 * kdeg_R2 + kdeg_R2^2 + index_k_out_2_relative_speed * k_in_2 * kdeg_R2)
- Function_for_reaction17(Inactive_Rec, index_induced_R2_deg, kdeg_R2) = Inactive_Rec * index_induced_R2_deg * kdeg_R2
- Function_for_reaction37_4(S4_export_from_nuc, S4_n, nuc) = nuc * S4_n * S4_export_from_nuc
- Function_for_reaction31_1(index_kf_homotrimer, kf_trimmer, pS2_n) = index_kf_homotrimer * kf_trimmer * pS2_n^3
- Function_for_reaction4(Active_R2, index_kb_R2, kf_R2_activation) = Active_R2 * index_kb_R2 * kf_R2_activation
- Function_for_reaction39_4(S2_export_from_nuc, nuc, pS2_n) = nuc * S2_export_from_nuc * pS2_n
- Function_for_reaction36_4(S4_c, S4_import_to_nuc, cyt) = cyt * S4_c * S4_import_to_nuc
- Function_for_reaction44_3(S2_export_from_nuc, S2_import_to_nuc, S2_total, kdeg_S2) = S2_total * (S2_import_to_nuc * kdeg_S2 + S2_export_from_nuc * kdeg_S2 + kdeg_S2^2) / (2 * S2_import_to_nuc + S2_export_from_nuc + kdeg_S2)
- Function_for_reaction25__1(Active_Rec_endo, S2_c, k_phosphorylation) = k_phosphorylation * Active_Rec_endo * S2_c
- Function_for_reaction46_4(R1_total, index_k_out_1_relative_speed, k_in_1, kdeg_R1) = R1_total * k_in_1 * kdeg_R1^2 / (k_in_1 * kdeg_R1 + kdeg_R1^2 + index_k_out_1_relative_speed * k_in_1 * kdeg_R1)
- Function_for_reaction52_2(Smad7mRNA, k_S7_protein) = Smad7mRNA * k_S7_protein
- Function_for_reaction41_1(Trimer_import_to_nuc, cyt, pS2_pS2_pS2_c) = cyt * Trimer_import_to_nuc * pS2_pS2_pS2_c
- Function_for_reaction1(TGFb, TGFb_R2_surface, k_medium, kf_R2_activation) = TGFb * TGFb_R2_surface * kf_R2_activation / k_medium
- Function_for_reaction6(Active_R2, index_kb_R2, k_medium, kf_R2_activation) = Active_R2 * index_kb_R2 * kf_R2_activation / k_medium
- Function_for_reaction2(TGFb, TGFb_R2_surface, kf_R2_activation) = TGFb * TGFb_R2_surface * kf_R2_activation
- Function_for_reaction22_3(Active_Rec, index_active_Rec_internalize, k_in_1) = Active_Rec * index_active_Rec_internalize * k_in_1
- Function_for_reaction45_4(S4_export_from_nuc, S4_import_to_nuc, S4_total, kdeg_S4) = S4_total * (S4_import_to_nuc * kdeg_S4 + S4_export_from_nuc * kdeg_S4 + kdeg_S4^2) / (2 * S4_import_to_nuc + S4_export_from_nuc + kdeg_S4)
- Function_for_reaction32_2(index_kb_homotrimer, kb_trimmer, pS2_pS2_pS2_n) = index_kb_homotrimer * kb_trimmer * pS2_pS2_pS2_n
- Function_for_reaction50__2(K_mran, hill_fact1, k_induced_S7_production, mRNA_prod, pS2_pS2_S4_n) = mRNA_prod + k_induced_S7_production * pS2_pS2_S4_n^hill_fact1 / (K_mran^hill_fact1 + pS2_pS2_S4_n^hill_fact1)

Parameters
K_mran = 223.595; R1_total = 34.8728; R2_total = 34.9992; S2_export_from_nuc = 1.9987; S2_import_to_nuc = 0.371577; S2_total = 876.042; S4_export_from_nuc = 0.196811; S4_import_to_nuc = 0.0370885; S4_total = 629.893; Trimer_import_to_nuc = 0.144033; export_cytoplasm = 0.0304371; hill_fact1 = 3.98593
index_active_Rec_internalize = 0.537381; index_induced_R2_deg = 1.00038; index_induced_ligand_deg = 2.72107; index_k_out_1_relative_speed = 0.566652; index_k_out_2_relative_speed = 0.245785; index_kb_R1 = 1.6123; index_kb_R2 = 8.70468; index_kb_homotrimer = 0.0164056; index_kf_homotrimer = 4.48446; index_seq_kb = 0.000881183; index_trimer_dephos = 2.60999; kS4_effective_2 = 1
k_Dephos = 0.139418; k_S7_protein = 0.21827; k_disso_Active_Rec = 0.00103715; k_in_1 = 0.200921; k_in_2 = 0.625805; k_induced_S7_production = 4.99901; k_medium = 2018.93; k_phosphorylation = 0.0701274; kb_trimmer = 1.60762; kdeg_R1 = 0.0586555; kdeg_R2 = 0.00100039; kdeg_S2 = 0.000514148
kdeg_S4 = 0.00480203; kdeg_S7 = 0.00102254; kf_R1_activation = 4.98548; kf_R2_activation = 4.95555; kf_Seq_S7_Rec = 0.882167; kf_trimmer = 4.8143; kin_deg_Ligand = 0.720198; kmRNA1deg_S7 = 0.00521889; kmRNAdeg_S7 = 0.0990155; mRNA_prod = 0.0130887; effective (Restimulation) = 0; WASH_LIGAND = 0
offset_restimulation_2_5pM (offset_restimulation_5pM) = 0.05; scale_restimulation_2_5pM (scale_restimulation_5pM) = 1.28428

Initial assignments
- TGFb_R1_surface = R1_total * kdeg_R1 * (kdeg_R1 + index_k_out_1_relative_speed * k_in_1) / (k_in_1 * kdeg_R1 + kdeg_R1^2 + index_k_out_1_relative_speed * k_in_1 * kdeg_R1)
- TGFb_R2_surface = R2_total * kdeg_R2 * (kdeg_R2 + index_k_out_2_relative_speed * k_in_2) / (k_in_2 * kdeg_R2 + kdeg_R2^2 + index_k_out_2_relative_speed * k_in_2 * kdeg_R2)
- TGFb_R1_endo = R1_total * k_in_1 * kdeg_R1 / (k_in_1 * kdeg_R1 + kdeg_R1^2 + index_k_out_1_relative_speed * k_in_1 * kdeg_R1)
- TGFb_R2_endo = R2_total * k_in_2 * kdeg_R2 / (k_in_2 * kdeg_R2 + kdeg_R2^2 + index_k_out_2_relative_speed * k_in_2 * kdeg_R2)
- S2_c = S2_total * (S2_export_from_nuc + kdeg_S2) / (2 * S2_import_to_nuc + S2_export_from_nuc + kdeg_S2)
- S4_c = S4_total * (S4_export_from_nuc + kdeg_S4) / (2 * S4_import_to_nuc + S4_export_from_nuc + kdeg_S4)
- Smad7mRNA = export_cytoplasm * mRNA_prod / (2 * kmRNAdeg_S7 * (export_cytoplasm + kmRNA1deg_S7))
- S7 = export_cytoplasm * k_S7_protein * mRNA_prod / (2 * kdeg_S7 * kmRNAdeg_S7 * (export_cytoplasm + kmRNA1deg_S7))
- Smad7mRNA1 = mRNA_prod / (export_cytoplasm + kmRNA1deg_S7)
- S2_n = 2 * S2_total * S2_import_to_nuc / (2 * S2_import_to_nuc + S2_export_from_nuc + kdeg_S2)
- S4_n = 2 * S4_total * S4_import_to_nuc / (2 * S4_import_to_nuc + S4_export_from_nuc + kdeg_S4)
- WASH_LIGAND = 0

Events
- Ligand1_injection: when time = 1e-06, set TGFb = TGFb_Ligand_DOSE
- Ligand1_start_wash: when time > 179 and time < 179.5, set WASH_LIGAND = 1000000
- Ligand2_injection: when time = 180.1, set TGFb = TGFb_Ligand_DOSE
- Ligand1_stop_wash: when time >= 180, set WASH_LIGAND = 0